MT1G
Organism: Homo sapiens
Identifier: P13640
Protein name: Metallothionein-1G

Regulation collected from pathway and interaction resources:
1. Signalling regulators without a cited paper, each activates MT1G: E2F1, SPP1 [Wang]
2. E2F1 (Transcription factor E2F1) induces transcription of MT1G [DoRothEA-A, ExTRI, GEREDB, GOA, HTRI, HTRIdb, NTNU.Curated, SIGNOR, TFactS, TRRUST, DoRothEA confidence A; PMID 15731768, 15735762]
3. E2F2 (Transcription factor E2F2) induces transcription of MT1G [HTRI, HTRIdb, DoRothEA confidence D; PMID 15735762]
4. E2F3 (Transcription factor E2F3) induces transcription of MT1G [HTRI, HTRIdb, DoRothEA confidence D; PMID 15735762]
5. E2F4 (Transcription factor E2F4) induces transcription of MT1G [HTRI, HTRIdb, DoRothEA confidence D; PMID 15735762]
6. E2F5 (Transcription factor E2F5) induces transcription of MT1G [HTRI, HTRIdb, DoRothEA confidence D; PMID 15735762]
7. Binding partners, no direction known: SPINK7 [HINT, HPRD, Lit-BM-17, SPIKE; PMID 12646258, 12970870, 17145710]

Intercellular roles and location: intracellular